One subsystem of iAM_Pk459, a genome-scale metabolic model of Plasmodium knowlesi strain H: 2 reactions and 3 genes.
The model file names no subsystems; reactions are grouped by the subsystem or pathway that their identifiers have in BiGG, VMH, KEGG or MetaCyc, so a group may be only a fragment of its pathway.

1. Allantoate amidinohydrolase  reversible, EC 3.5.3.4
   Allantoate + H2O <-> (-)-Ureidoglycolate + Urea  (cytosol)
   Genes: PKNH_1241800

2. Phosphoribosylpyrophosphate synthetase, EC 2.7.6.1
   ATP + Alpha-D-Ribose 5-phosphate <-> AMP + H+ + 5-Phospho-alpha-D-ribose 1-diphosphate  (cytosol)
   Genes: PKNH_1200800 or PKNH_1203700

Subsystem: Histidine metabolism